Colestipol
KEGG compound C06925
Also called: Epichlorohydrin-tetraethylenepentamine polymer

Properties
- Formula: ((C8H23N5)mon. (C3H5ClO)mon)co

Classification
- Anatomical Therapeutic Chemical (ATC) classification > C CARDIOVASCULAR SYSTEM > C10 LIPID MODIFYING AGENTS > C10A LIPID MODIFYING AGENTS, PLAIN > C10AC Bile acid sequestrants > C10AC02 Colestipol
- Drug groups > Hypolipidemic agent > DG01946  Hypolipidemic agent > DG01945  Bile acid sequestrant > DG00359  Colestipol

Comment
- ATC code: C10AC02
- Drug group: DG00359

Cross-references
- CAS: 26658-42-4
- PubChem: 9142
- ChEBI: 3814
